MNXR191241: ATP:D-hexose 6-phosphotransferase

Reaction: H(+) (MNXM1) + ADP (MNXM40333) + D-mannitol 1-phosphate (MNXM90126) = ATP (MNXM3) + D-sorbitol (MNXM736685)
Mass and charge balanced.
EC numbers: 2.7.1.1 (hexokinase)

The same reaction in each source database:
- ModelSEED rxn02057 (ATP:D-hexose 6-phosphotransferase; R02865): ATP + Sorbitol = ADP + H+ + D-glucitol 6-phosphate
